EC 2.1.1.304: L-tyrosine C(3)-methyltransferase

Reaction catalysed:
- L-tyrosine + S-adenosyl-L-methionine = 3-methyl-L-tyrosine + S-adenosyl-L-homocysteine + H(+)
Comments:
- The enzyme from the bacterium Streptomyces lavendulae is involved in biosynthesis of saframycin A, a potent antitumor antibiotic that belongs to the tetrahydroisoquinoline family.
Class: Transferases (EC 2.-.-.-) > Transferring one-carbon groups (EC 2.1.-.-) > Methyltransferases (EC 2.1.1.-)
Rhea reactions: L-tyrosine + S-adenosyl-L-methionine = 3-methyl-L-tyrosine + S-adenosyl-L-homocysteine + H(+) (RHEA:41428)
Pathways recorded on its proteins:
- Antibiotic biosynthesis (1)

Swiss-Prot proteins (1 in 1 organisms):
- Streptomyces lavendulae: sfmM2 (B0CN31)
